Organism: Plasmodium falciparum 3D7
Source: Malaria Parasite Metabolic Pathways (MPMP)

Proteins in the map:
- Atm1: PF3D7_1352100 (ABC transporter B family member 6, putative, ABCB6)
- CDGSH iron-sulfur domain-containing protein: PF3D7_0416700 (CDGSH iron-sulfur domain-containing protein, putative); PF3D7_1022900 (COX13 CDGSH iron-sulfur domain-containing protein, putative)
- Cfd1: PF3D7_1128500 (Fe-S cluster assembly factor hcf101, putative)
- Cia1: PF3D7_1209400 (cytosolic iron-sulfur protein assembly protein 1, putative)
- Cia2: PF3D7_0703100 (cytosolic iron-sulfur assembly component 2, putative)
- Dre2: PF3D7_0824600 (Fe-S cluster assembly protein DRE2, putative)
- Grx3 (EC 1.8.4.2): PF3D7_0306300 (glutaredoxin 1)
- Grx4 (EC 1.11.1.15): PF3D7_0304500 (1-cys-glutaredoxin-like protein-1)
- Nar1 (EC 1.12.7.2): PF3D7_0614200 (cytosolic Fe-S cluster assembly factor NAR1, putative)
- NBP35: PF3D7_0910800 (cytosolic Fe-S cluster assembly factor NBP35, putative)
- Tah18 (EC 1.14.13.39): PF3D7_0923200 (nitric oxide synthase, putative)
- Tum1 (EC 2.8.1.1): PF3D7_1206400 (thiosulfate sulfurtransferase, putative)
- Uba4 (EC 2.7.7.-): PF3D7_1365400 (adenylyltransferase and sulfurtransferase uba4, putative)
- Urm1: PF3D7_1138100 (ubiquitin-related modifier 1, putative)

Pathway name: Maturation of cytosolic and nuclear Fe-S proteins

Category: Physiology > Mitochondrial functions
